Compound: p-Nitrophenyl-O-ethyl ethylphosphonate
KEGG compound C13048
Also called: Ethyl 4-nitrophenyl ethylphosphonate

Properties:
  Formula: C10H14NO5P
  Exact mass: 259.0610
  Mol weight: 259.20

Comment:
  Same as: D01591

Cross-references:
  CAS: 546-71-4
  PubChem: 583437
  NIKKAJI: J6.430K
